# Nitric Oxide Signaling Pathway 1633572832 (PW126302)

Organism: Homo sapiens
Category: Protein

## Summary
Nitric oxide (NO) is a neurotransmitter that synthesized from L-arginine with faciltation of nitric oxide synthase (NOS). Nitric oxide is essential and required in central nervous system (CNS) and peripheral nervous system (PNS). Nitric oxide has several important functions such as immune responses, blood flow regulation and modulation of neurotransmission. Nitric oxide also participates in controlling sleep, adjusting body temperature, neurosecretion as well as synaptic modulation and plasticity in CNS. While in PNS, nitric oxide participates in visceral smooth muscle relaxation as well as vasodilation mediation.

## Genes in the diagram
DLG4, NOS1, CALM1, PPP3CA, PRKCA, PRKACB, ITPR1, GRIN1, GRIN2A, GRIN3A, ALDH2, XDH

## Compounds and other labels in the diagram
Calcium; Citrulline; Glyceryl 1,2-dinitrate; Inositol 1,4,5-trisphosphate; L-Arginine; Nitric oxide; Nitrite; Nitroglycerin